YNCB0013W (SGD:S000006691)
GO-CAM causal activity model. Organism: Saccharomyces cerevisiae S288C.

Annotated activities:
- YNCB0013W acts in translational elongation [curator inference: PMID 9023104]
- YNCB0013W has triplet codon-amino acid adaptor activity [match to sequence model: PMID 9023104]
Other statements:
- YNCB0013W (located in cytosol) [curator inference: PMID 9023104]